HTR1D: pathway-derived functional interactions
Reactome functional interaction network. Organism: Homo sapiens.

HTR1D is acted on by [catalysis] GRK1, GRK2, GRK3, GRK4, GRK5, GRK6, GRK7.
HTR1D is functionally linked, without direction, to [same complex, shared input] ARRB1, ARRB2, GNAI1, GNAI2, GNAI3, GNAT3, GNB1, GNG10, GNG12, GNG2, GNG3, GNG4, GNG5, GNG7, GNG8, GNGT1, GNGT2.
HTR1D is inhibited by (-) [inhibition] GPSM1, GPSM3.